Causal activity model. Organism: Mus musculus.

1. activity of Atp1a3 [direct assay: PMID 17804407]
   occurs in: cell surface [PMID 17804407]

2. activity of Atp1a2 [direct assay: PMID 17804407]
   occurs in: cell surface [PMID 17804407]

3. activity of Sarm1 [direct assay: PMID 17804407]
   occurs in: cell surface [PMID 17804407]

4. activity of Rs1 [direct assay: PMID 17804407]
   occurs in: cell surface [PMID 17804407]

5. protein-containing complex binding, enabled by Rs1 [direct assay: PMID 17804407]

Gene products: Atp1a2, Atp1a3, Rs1, Sarm1

Model: Atp1a3, Atp1a2, Rs1, Sarm1 mouse